A drug

Properties
  Formula: C25H25Cl2N7O
  Exact mass: 509.1498
  Mol weight: 510.41

Efficacy
  Antiobesity, Cannabinoid receptor inverse agonist

Targets
  CNR1

Pathways of the targets
  Neuroactive ligand-receptor interaction (hsa04080)

Class
  Gastrointestinal agent
  DG01705  Anoretic
  DG01754  Cannabinoid receptor inverse agonist

Name of this drug: Otenabant (USAN/INN)
KEGG drug D09362

Classification
  Drug groups > Gastrointestinal agent > DG01705  Anoretic > DG01754  Cannabinoid receptor inverse agonist > DG01351  Otenabant
  Target-based classification of drugs > G Protein-coupled receptors > Rhodopsin family > Cannabinoid > CNR1

Comment
  Treatment of obesity
  Chemical structure group: DG01351

Cross-references
  CAS: 686344-29-6
  PubChem: 96026042
  LigandBox: D09362
